Pathway figure: VNP-shCCDC25 blocking CCDC25-NET-DNA and remodeling immunity in B16F10-bearing mice and 4T1-bearing mice
Paper: The oncolytic bacteria-mediated delivery system of CCDC25 nucleic acid drug inhibits neutrophil extracellular traps induced tumor metastasis. Li-na Liu, et al. J Nanobiotechnology. 2024;22(NA). PMC10875894, F8
Text mining of the figure suggests these Homo sapiens genes: NES, CDC42, RAC1, PARVB, CD80, ILK, CCDC25, MIP

Caption: Schematic diagram of VNP-shCCDC25 blocking CCDC25-NET-DNA and remodeling immunity in B16F10-bearing mice and 4T1-bearing mice. Overall, VNP-shCCDC25 inhibits tumor lung metastasis after intravenous injection in mice. Specifically, VNP-shCCDC25 mediates tumor lung metastasis inhibition through the following 3 mechanisms. (1) VNP-shCCDC25 knocked down CCDC25 and its downstream prometastasis signaling pathway ILK-Parvb-RAC1-CDC42 after successful invasion of tumor cells, which in turn reduced the invasiveness of tumor cells. (2) The NETosis at tumor site was somewhat inhibited after knocking down CCDC25. (3) In TME, elevated infiltration rates of M1-Mφs and N1-NEs with antitumor phenotypes as well as effective activation of DCs were observed, suggesting that VNP-shCCDC25 can remodel TME and ultimately achieve tumor metastasis suppression
